Organism: Rhizobiales
Source: RegPrecise 3
Regulator type: Transcription factor
Regulation mode: activator (repressor)
Genomes: Mesorhizobium loti MAFF303099 (3 genes); Rhizobium sp. NGR234 (3 genes); Xanthobacter autotrophicus Py2 (2 genes); Agrobacterium tumefaciens str. C58 (Cereon) (6 genes); Rhizobium leguminosarum bv. viciae 3841 (4 genes); Sinorhizobium meliloti 1021 (4 genes); Rhizobium etli CFN 42 (2 genes)
Most common sites: ACCTCAACTATAGTTGAGGT, AGCTCAACATAACTTGAGGT, ACCTCAACTTAAGTTGAGAT, AGCTCAACCGCGGTTGAGGT, ACCTCAAGCTTAGTTGAGGT, ACCTCAACTAAGCTTGAGGT

Regulated gene orthologs, most conserved first:
- soxR (Redox-sensitive transcriptional activator, MerR family): 7 of 7 genomes (mlr2720, NGR_c16780, Xaut_1053, Atu3915, RL4397, SMc00182, RHE_CH03863)
- PF07690 (Permease of the major facilitator superfamily): 4 of 7 genomes (mlr3125, NGR_c15730, Atu2361, SMc01217)
- PF03992 (Monooxygenase): 3 of 7 genomes (mlr7819, RL3412, RHE_CH02961)
- PF03358 (NADPH-dependent FMN reductase): 3 of 7 genomes (NGR_c16770, RL4398, SMc00183)
- sodB (Superoxide dismutase( EC:1.15.1.1 )): 1 of 7 genomes (Atu4583)
- fdxA (4Fe-4S ferredoxin, iron-sulfur binding): 1 of 7 genomes (Atu4582)
- PF01613 (Putative flavin reductase): 1 of 7 genomes (Atu4581)
- PF00903 (Glyoxalase/bleomycin resistance protein/dioxygenase): 1 of 7 genomes (RL4165)

Regulog: SoxR - Rhizobiales
Biological process: Superoxide stress response
Effector: Paraquat
Regulator family: MerR
